Pathway: tRNA modification
Organism: Ectopseudomonas mendocina (strain ymp) (Pseudomonas mendocina)

Class: tRNA modification

Member: tRNA-cytidine(32) 2-sulfurtransferase, gene ttcA (Pmen_2962), UniProt A4XWK1, EC 2.8.1.-
  cytidine(32) in tRNA + S-sulfanyl-L-cysteinyl-[cysteine desulfurase] + AH2 + ATP => 2-thiocytidine(32) in tRNA + L-cysteinyl-[cysteine desulfurase] + A + AMP + diphosphate + H(+) [RHEA:57048]
  Cofactors: Mg(2+), [4Fe-4S] cluster
  Location: Cytoplasm
  Function: Catalyzes the ATP-dependent 2-thiolation of cytidine in position 32 of tRNA, to form 2-thiocytidine (s(2)C32). The sulfur atoms are provided by the cysteine/cysteine desulfurase (IscS) system.
  Evidence for the pathway: by sequence model
